Itraconazole
Homo sapiens, Comparative Toxicogenomics Database, MeSH D017964

Itraconazole results in decreased activity of protein:
- CYP24A1, CYP3A4 (PMID 15328084)
- ABCB1 (PMID 15905803)
- ABCB11 (PMID 20829430)
- CYP1A1 (PMID 17283379)
- CYP51A1 (PMID 16989930)
- HSD11B2 (PMID 28131847)

Itraconazole results in decreased expression of mRNA:
- IL4, IL5 (PMID 11886533)
- CYP3A4 (PMID 28390928)

Itraconazole affects the activity of protein:
- ABCB1, CYP3A4 (PMID 15964336)

Itraconazole results in increased expression of mRNA:
- CYP1A1 (PMID 17283379)
- NR1I2 (PMID 17998298)

Itraconazole results in decreased secretion of protein:
- IL4, IL5 (PMID 11886533)

Itraconazole results in increased expression of protein:
- CYP1A1 (PMID 28390928)

Itraconazole results in decreased expression of protein:
- CYP3A4 (PMID 28390928)

Interactions in context:
- ABCB1 protein affects the transport of Itraconazole (PMID 15905803)
- Itraconazole inhibits the reaction [ABCB1 protein affects the transport of Digoxin] (PMID 15969931)
- Itraconazole promotes the reaction [ABCB1 gene SNP affects the susceptibility to fexofenadine] (PMID 16084853)
- Itraconazole binds to and results in decreased activity of AR protein (PMID 25752796)
- Itraconazole inhibits the reaction [[Poly I-C co-treated with IL4 protein] results in increased expression of CCL5 mRNA] (PMID 23688403)
- Itraconazole inhibits the reaction [Biological Products results in increased expression of CXCL10 mRNA] (PMID 24471457)
- Itraconazole inhibits the reaction [Biological Products results in increased expression of CXCL10 protein] (PMID 24471457)
- Itraconazole inhibits the reaction [[Poly I-C co-treated with IL4 protein] results in increased expression of CXCL8 mRNA] (PMID 23688403)
- Itraconazole binds to and results in decreased activity of CYP11B1 protein (PMID 31982514)
- Itraconazole binds to and results in decreased activity of CYP11B2 protein (PMID 31982514)
- Dactinomycin inhibits the reaction [Itraconazole results in increased expression of CYP1A1 mRNA] (PMID 17283379)
- Itraconazole results in increased expression of and results in increased activity of CYP1A1 protein (PMID 17283379)
- CYP3A4 protein affects the metabolism of Itraconazole (PMID 15905803)
- CYP3A4 protein results in increased hydroxylation of Itraconazole (PMID 15383492)
- CYP3A4 protein results in increased metabolism of Itraconazole (PMID 18360572)
- Itraconazole binds to and results in decreased activity of CYP3A4 protein (PMID 18218784)
- CYP51A1 gene inhibits the reaction [Itraconazole results in decreased chemical synthesis of Ergosterol] (PMID 18694951)
- CYP51A1 gene inhibits the reaction [Itraconazole results in decreased metabolism of and results in increased abundance of 14-methylergosta-8,24(28)-dien-3,6-diol] (PMID 18694951)
- CYP51A1 gene inhibits the reaction [Itraconazole results in decreased metabolism of and results in increased abundance of Lanosterol] (PMID 18694951)
- CYP51A1 gene results in decreased susceptibility to Itraconazole (PMID 18694951)
- Itraconazole inhibits the reaction [GSTP1 protein results in increased metabolism of 1-chloro-2,4-dinitrobenzene-glutathione conjugate] (PMID 23769903)
- 1-Methyl-3-isobutylxanthine inhibits the reaction [Itraconazole results in decreased expression of IL4 mRNA] (PMID 11886533)
- 1-Methyl-3-isobutylxanthine inhibits the reaction [Itraconazole results in decreased secretion of IL4 protein] (PMID 11886533)
- 4-(5H-dibenzo(a,d)cyclohepten-5-ylidene)-1-(4-(2H-tetrazol-5-yl)butyl)piperidine inhibits the reaction [Itraconazole inhibits the reaction [[Poly I-C co-treated with IL4 protein] results in decreased secretion of 15-deoxy-delta(12,14)-prostaglandin J2]] (PMID 23688403)
- 4-(5H-dibenzo(a,d)cyclohepten-5-ylidene)-1-(4-(2H-tetrazol-5-yl)butyl)piperidine inhibits the reaction [Itraconazole inhibits the reaction [[Poly I-C co-treated with IL4 protein] results in decreased secretion of Prostaglandin D2]] (PMID 23688403)
- 4-(5H-dibenzo(a,d)cyclohepten-5-ylidene)-1-(4-(2H-tetrazol-5-yl)butyl)piperidine inhibits the reaction [Itraconazole inhibits the reaction [[Poly I-C co-treated with IL4 protein] results in increased expression of TSLP mRNA]] (PMID 23688403)
- 4-(5H-dibenzo(a,d)cyclohepten-5-ylidene)-1-(4-(2H-tetrazol-5-yl)butyl)piperidine inhibits the reaction [Itraconazole inhibits the reaction [[Poly I-C co-treated with IL4 protein] results in increased expression of TSLP protein]] (PMID 23688403)
- Bucladesine inhibits the reaction [Itraconazole results in decreased expression of IL4 mRNA] (PMID 11886533)
- Bucladesine inhibits the reaction [Itraconazole results in decreased secretion of IL4 protein] (PMID 11886533)
- Colforsin inhibits the reaction [Itraconazole results in decreased expression of IL4 mRNA] (PMID 11886533)
- Colforsin inhibits the reaction [Itraconazole results in decreased secretion of IL4 protein] (PMID 11886533)
- Itraconazole inhibits the reaction [[Poly I-C co-treated with IL4 protein] results in decreased secretion of 15-deoxy-delta(12,14)-prostaglandin J2] (PMID 23688403)
- Itraconazole inhibits the reaction [[Poly I-C co-treated with IL4 protein] results in decreased secretion of Prostaglandin D2] (PMID 23688403)
- Itraconazole inhibits the reaction [[Poly I-C co-treated with IL4 protein] results in increased degradation of NFKBIA protein] (PMID 23688403)
- Itraconazole inhibits the reaction [[Poly I-C co-treated with IL4 protein] results in increased expression of TSLP mRNA] (PMID 23688403)
- Itraconazole inhibits the reaction [[Poly I-C co-treated with IL4 protein] results in increased expression of TSLP protein] (PMID 23688403)
- Itraconazole inhibits the reaction [[Poly I-C co-treated with IL4 protein] results in increased secretion of Thromboxane B2] (PMID 23688403)
- Itraconazole promotes the reaction [[Poly I-C co-treated with IL4 protein] results in increased secretion of Dinoprostone] (PMID 23688403)
- 1-Methyl-3-isobutylxanthine inhibits the reaction [Itraconazole results in decreased expression of IL5 mRNA] (PMID 11886533)
- 1-Methyl-3-isobutylxanthine inhibits the reaction [Itraconazole results in decreased secretion of IL5 protein] (PMID 11886533)
- Bucladesine inhibits the reaction [Itraconazole results in decreased expression of IL5 mRNA] (PMID 11886533)
- Bucladesine inhibits the reaction [Itraconazole results in decreased secretion of IL5 protein] (PMID 11886533)
- Colforsin inhibits the reaction [Itraconazole results in decreased expression of IL5 mRNA] (PMID 11886533)
- Colforsin inhibits the reaction [Itraconazole results in decreased secretion of IL5 protein] (PMID 11886533)
- Itraconazole promotes the reaction [Rifampin promotes the reaction [NR1I2 protein binds to NCOA1 protein]] (PMID 17998298)
- Itraconazole promotes the reaction [Rifampin results in increased expression of NR1I2 mRNA] (PMID 17998298)
- Itraconazole inhibits the reaction [Biological Products results in increased phosphorylation of and results in increased activity of STAT1 protein] (PMID 24471457)

Effects on cell and tissue processes:
- Itraconazole results in decreased activation of adenylate cyclase activity, in T-Lymphocytes, Cells, Cultured (PMID 11886533)
- Itraconazole results in decreased activation of protein kinase A activity, in T-Lymphocytes, Cells, Cultured (PMID 11886533)
- Itraconazole affects cAMP biosynthetic process, in T-Lymphocytes, Cells, Cultured (PMID 11886533)
- Itraconazole results in decreased cell cycle, in Umbilical Veins, Endothelial Cells (PMID 17432820)
- Itraconazole results in increased cell death, in Blood, Cell Line, Tumor (PMID 27099147)
- Itraconazole analog results in decreased cell population proliferation, in Human Umbilical Vein Endothelial Cells (PMID 21936514)
- Itraconazole results in decreased cell population proliferation, in Jurkat Cells (PMID 17432820)
- Itraconazole results in decreased leukocyte chemotaxis, in Neutrophils (PMID 2177039)
- Itraconazole inhibits the reaction [Mitogens results in increased lymphocyte activation], in Neutrophils (PMID 2177039)
- [Arsenic Trioxide co-treated with Itraconazole] results in decreased positive regulation of cell population proliferation, in Myeloid Cells, Cell Line, Tumor (PMID 27784375)
- CYP51A1 gene inhibits the reaction [Itraconazole results in decreased positive regulation of cell population proliferation] (PMID 18694951)
- 4-(5H-dibenzo(a,d)cyclohepten-5-ylidene)-1-(4-(2H-tetrazol-5-yl)butyl)piperidine inhibits the reaction [Itraconazole inhibits the reaction [[Poly I-C co-treated with IL4 protein] results in increased positive regulation of NF-kappaB transcription factor activity]], in Foreskin, Keratinocytes, Cells, Cultured (PMID 23688403)
- Itraconazole inhibits the reaction [[Poly I-C co-treated with IL4 protein] results in increased positive regulation of NF-kappaB transcription factor activity], in Foreskin, Keratinocytes, Cells, Cultured (PMID 23688403)
- Itraconazole results in increased positive regulation of prostaglandin secretion, in Foreskin, Keratinocytes, Cells, Cultured (PMID 23688403, 24471457)
- [Itraconazole results in increased positive regulation of prostaglandin secretion] which results in increased secretion of 15-deoxy-delta(12,14)-prostaglandin J2, in Foreskin, Keratinocytes, Cells, Cultured (PMID 23688403)
- [Itraconazole results in increased positive regulation of prostaglandin secretion] which results in increased secretion of 15-deoxyprostaglandin J2, in Foreskin, Keratinocytes, Cells, Cultured (PMID 24471457)
- [Itraconazole results in increased positive regulation of prostaglandin secretion] which results in increased secretion of Dinoprost, in Foreskin, Keratinocytes, Cells, Cultured (PMID 23688403, 24471457)
- [Itraconazole results in increased positive regulation of prostaglandin secretion] which results in increased secretion of Dinoprostone, in Foreskin, Keratinocytes, Cells, Cultured (PMID 23688403, 24471457)
- [Itraconazole results in increased positive regulation of prostaglandin secretion] which results in increased secretion of Prostaglandin D2, in Foreskin, Keratinocytes, Cells, Cultured (PMID 23688403, 24471457)
- Itraconazole inhibits the reaction [Tetradecanoylphorbol Acetate results in increased positive regulation of superoxide anion generation], in Blood, Neutrophils, Cells, Cultured (PMID 12388057)
- Itraconazole inhibits the reaction [Biological Products results in increased thromboxane transport], in Foreskin, Keratinocytes, Cells, Cultured (PMID 24471457)
- Itraconazole inhibits the reaction [[Biological Products results in increased thromboxane transport] which results in increased secretion of Thromboxane B2], in Foreskin, Keratinocytes, Cells, Cultured (PMID 24471457)
- Itraconazole results in decreased thromboxane transport, in Foreskin, Keratinocytes, Cells, Cultured (PMID 23688403)
- [Itraconazole results in decreased thromboxane transport] which results in decreased secretion of Thromboxane B2, in Foreskin, Keratinocytes, Cells, Cultured (PMID 23688403)
